Candidate Homo sapiens genes, from OCR of the figure and alias matching: TREX1, CAD, BID, HTRA2
Candidate Mus musculus genes, from OCR of the figure and alias matching: Trex1, Cad, Bid, Htra2

Caption: Classical granzyme/perforin-mediated apoptosis pathway (adapted from Bots and Medema). Bid, BH3 interacting domain death agonist; CAD, caspase-activated DNase; ER, endoplasmic reticulum; FcγR, fragment crystallizable gamma receptor; HER2, human epidermal growth factor receptor 2; HMG2, high-mobility group protein 2; ICAD, inhibitor of caspase-activated DNase; mAb, monoclonal antibody; Mcl-1, myeloid-cell leukemia 1; NK, natural killer; PI-9, proteinase inhibitor 9; ROS, reactive oxygen species; tBid, truncated Bid.
Paper: Role of Fcγ receptors in HER2-targeted breast cancer therapy. Antonino Musolino, et al. J Immunother Cancer. 2022;10(1):e003171. PMC8739678, F3
Pathway figure: FcG receptors in HER2-targeted breast cancer therapy
